Organism: Homo sapiens

Regulation collected from pathway and interaction resources:
Binding partners, no direction known: BRD4 [HINT, IntAct; PMID 33961781, 35016035]; CALCOCO2 [HuRI, IntAct; PMID 21516116, 25416956, 32296183]; CEP55 [HuRI, IntAct; PMID 25416956, 32296183]; CEP76 [HuRI, IntAct; PMID 25416956, 32296183]; COG6 [HuRI, IntAct; PMID 27107012, 32296183]; EXOSC8 [HuRI, IntAct; PMID 25416956, 32296183]; FHL3 [HuRI, IntAct; PMID 25416956, 31515488, 32296183]; FSD2 [HuRI, IntAct; PMID 25416956, 32296183]; KPNA3 [HINT, HuRI, IntAct; PMID 35016035, 32296183]; KRT31 [HuRI, IntAct; PMID 25416956, 32296183]; KRT40 [HuRI, IntAct; PMID 25416956, 32296183]; LDOC1 [HuRI, IntAct; PMID 25416956, 32296183]; MID2 [HuRI, IntAct; PMID 25416956, 32296183]; PSTPIP1 [HuRI, IntAct; PMID 25416956, 32296183]; STAC3 [HuRI, IntAct; PMID 25416956, 32296183]; TRAF2 [HuRI, IntAct; PMID 25416956, 32296183]; TRIM23 [HuRI, InnateDB, IntAct; PMID 25416956, 32296183]; ZNF212 [HuRI, IntAct; PMID 25416956, 31515488, 32296183]

Intercellular roles and location: intracellular

Target: FAM90A1
Identifier: Q86YD7
Protein name: Protein FAM90A1